Compound: Bis(4'-chlorophenyl)acetate
KEGG compound C06640
Also called: DDA

Properties
Formula: C14H10Cl2O2
Exact mass: 280.0058
Mol weight: 281.13

Reactions
2,2-Bis(4'-chlorophenyl)ethanol + H2O <=> Bis(4'-chlorophenyl)acetate + 4 H+ (R05251)
Bis(4'-chlorophenyl)methane + CO2 <=> Bis(4'-chlorophenyl)acetate (R05376, EC 4.1.1.-)
Bis(4'-chlorophenyl)acetate <=> 4,4'-Dichlorobenzophenone (R05479)
Bis(4'-chlorophenyl)acetate <=> 2,2-Bis(4'-chlorophenyl)ethanol + H2O (R05481)

Cross-references
CAS: 83-05-6
PubChem: 8866
NIKKAJI: J3.870I
